Left side:
- N(4)-{beta-D-GlcNAc-(1->2)-alpha-D-Man-(1->3)-[alpha-D-Man-(1->3)-[alpha-D-Man-(1->6)]-alpha-D-Man-(1->6)]-beta-D-Man-(1->4)-beta-D-GlcNAc-(1->4)-beta-D-GlcNAc}-L-asparaginyl-[protein]: GENERIC:14368; reactive part N(4)-{beta-D-GlcNAc-(1->2)-alpha-D-Man-(1->3)-[alpha-D-Man-(1->3)-[alpha-D-Man-(1->6)]-alpha-D-Man-(1->6)]-beta-D-Man-(1->4)-beta-D-GlcNAc-(1->4)-beta-D-GlcNAc}-L-Asn residue (CHEBI:60625)
- UDP-alpha-D-galactose [UDP-α-D-galactose(2−)]: CHEBI:66914; formula C15H22N2O17P2, charge -2; SMILES O=c1ccn([C@@H]2O[C@H](COP(=O)([O-])OP(=O)([O-])O[C@H]3O[C@H](CO)[C@H](O)[C@H](O)[C@H]3O)[C@@H](O)[C@H]2O)c(=O)[nH]1
Right side:
- N(4)-{beta-D-Gal-(1->4)-beta-D-GlcNAc-(1->2)-alpha-D-Man-(1->3)-[alpha-D-Man-(1->3)-[alpha-D-Man-(1->6)]-alpha-D-Man-(1->6)]-beta-D-Man-(1->4)-beta-D-GlcNAc-(1->4)-beta-D-GlcNAc}-L-asparaginyl-[protein]: GENERIC:20308; reactive part N(4)-{beta-D-Gal-(1->4)-beta-D-GlcNAc-(1->2)-alpha-D-Man-(1->3)-[alpha-D-Man-(1->3)-[alpha-D-Man-(1->6)]-alpha-D-Man-(1->6)]-beta-D-Man-(1->4)-beta-D-GlcNAc-(1->4)-beta-D-GlcNAc}-L-Asn residue (CHEBI:233622)
- UDP [UDP(3−)]: CHEBI:58223; formula C9H11N2O12P2, charge -3; SMILES O=c1ccn([C@@H]2O[C@H](COP(=O)([O-])OP(=O)([O-])[O-])[C@@H](O)[C@H]2O)c(=O)[nH]1
- H(+) [hydron]: CHEBI:15378; formula H, charge 1; SMILES [H+]
Reaction SMILES (left to right): *N[C@@H](CC(=O)N[C@@H]1O[C@H](CO)[C@@H](O[C@@H]2O[C@H](CO)[C@@H](O[C@@H]3O[C@H](CO[C@H]4O[C@H](CO[C@H]5O[C@H](CO)[C@@H](O)[C@H](O)[C@@H]5O)[C@@H](O)[C@H](O[C@H]5O[C@H](CO)[C@@H](O)[C@H](O)[C@@H]5O)[C@@H]4O)[C@@H](O)[C@H](O[C@H]4O[C@H](CO)[C@@H](O)[C@H](O)[C@@H]4O[C@@H]4O[C@H](CO)[C@@H](O)[C@H](O)[C@H]4NC(C)=O)[C@@H]3O)[C@H](O)[C@H]2NC(C)=O)[C@H](O)[C@H]1NC(C)=O)C(*)=O.O=C1C=CN([C@@H]2O[C@H](COP(=O)([O-])OP(=O)([O-])O[C@H]3O[C@H](CO)[C@H](O)[C@H](O)[C@H]3O)[C@@H](O)[C@H]2O)C(=O)N1>>*N[C@@H](CC(=O)N[C@@H]1O[C@H](CO)[C@@H](O[C@@H]2O[C@H](CO)[C@@H](O[C@@H]3O[C@H](CO[C@H]4O[C@H](CO[C@H]5O[C@H](CO)[C@@H](O)[C@H](O)[C@@H]5O)[C@@H](O)[C@H](O[C@H]5O[C@H](CO)[C@@H](O)[C@H](O)[C@@H]5O)[C@@H]4O)[C@@H](O)[C@H](O[C@H]4O[C@H](CO)[C@@H](O)[C@H](O)[C@@H]4O[C@@H]4O[C@H](CO)[C@@H](O[C@@H]5O[C@H](CO)[C@H](O)[C@H](O)[C@H]5O)[C@H](O)[C@H]4NC(C)=O)[C@@H]3O)[C@H](O)[C@H]2NC(C)=O)[C@H](O)[C@H]1NC(C)=O)C(*)=O.O=C1C=CN([C@@H]2O[C@H](COP(=O)([O-])OP(=O)([O-])[O-])[C@@H](O)[C@H]2O)C(=O)N1.[H+]
Status: approved, chemically balanced.

Enzymes curated in Swiss-Prot (4 proteins, 4 organisms):
- Homo sapiens (Human): B4GALT1, Beta-1,4-galactosyltransferase 1 (P15291; physiological direction left-to-right; experimental; PMID:36280670)
- Bos taurus (Bovine): B4GALT1, Beta-1,4-galactosyltransferase 1 (P08037; physiological direction left-to-right; by similarity)
- Mus musculus (Mouse): B4galt1, Beta-1,4-galactosyltransferase 1 (P15535; physiological direction left-to-right; by similarity)
- Rattus norvegicus (Rat): B4galt1, Beta-1,4-galactosyltransferase 1 (P80225; physiological direction left-to-right; by similarity)

Literature: PMID:36280670

These participants make up RHEA:84127: N(4)-{beta-D-GlcNAc-(1->2)-alpha-D-Man-(1->3)-[alpha-D-Man-(1->3)-[alpha-D-Man-(1->6)]-alpha-D-Man-(1->6)]-beta-D-Man-(1->4)-beta-D-GlcNAc-(1->4)-beta-D-GlcNAc}-L-asparaginyl-[protein] + UDP-alpha-D-galactose = N(4)-{beta-D-Gal-(1->4)-beta-D-GlcNAc-(1->2)-alpha-D-Man-(1->3)-[alpha-D-Man-(1->3)-[alpha-D-Man-(1->6)]-alpha-D-Man-(1->6)]-beta-D-Man-(1->4)-beta-D-GlcNAc-(1->4)-beta-D-GlcNAc}-L-asparaginyl-[protein] + UDP + H(+)
